MNXR110204: NADPH:oxygen oxidoreductase

Reaction: (1R,4S)-isodihydrocarvone (MNXM1159) + H(+) (MNXM1) + O2 (MNXM735438) + NADPH (MNXM738702) = (4S,7R)-4-isopropenyl-7-methyloxepan-2-one (MNXM2045) + NADP(+) (MNXM5) + H2O (WATER)
Mass and charge balanced.
Compounds:
- (1R,4S)-isodihydrocarvone (MNXM1159; chebi:155), C10H16O, charge 0, SMILES C=C(C)[C@H]1CC[C@@H](C)C(=O)C1
- H(+) (MNXM1; mnx:PROTON), H, charge 1, SMILES [H+]
- O2 (MNXM735438; chebi:15379), O2, charge 0, SMILES O=O
- NADPH (MNXM738702; chebi:57783), C21H26N7O17P3, charge -4, SMILES NC(=O)C1=CN([C@@H]2O[C@H](COP(=O)([O-])OP(=O)([O-])OC[C@H]3O[C@@H](N4C=NC5=C4N=CN=C5N)[C@H](OP(=O)([O-])[O-])[C@@H]3O)[C@@H](O)[C@H]2O)C=CC1
- (4S,7R)-4-isopropenyl-7-methyloxepan-2-one (MNXM2045; chebi:233), C10H16O2, charge 0, SMILES C=C(C)[C@H]1CC[C@@H](C)OC(=O)C1
- NADP(+) (MNXM5; chebi:58349), C21H25N7O17P3, charge -3, SMILES NC(=O)C1=CC=C[N+]([C@@H]2O[C@H](COP(=O)([O-])OP(=O)([O-])OC[C@H]3O[C@@H](N4C=NC5=C4N=CN=C5N)[C@H](OP(=O)([O-])[O-])[C@@H]3O)[C@@H](O)[C@H]2O)=C1
- H2O (WATER; mnx:WATER), H2O, charge 0, SMILES [H]O[H]
EC numbers: 1.14.13.105 (monocyclic monoterpene ketone monooxygenase)

The same reaction in each source database:
- KEGG R06387 (NADPH:oxygen oxidoreductase): (1R,4S)-Iso-dihydrocarvone + NADPH + Oxygen + H+ <=> (4S,7R)-4-Isopropenyl-7-methyl-2-oxo-oxepanone + NADP+ + H2O
- MetaCyc RXN-9420: (-)-isodihydrocarvone + NADPH + H+ + dioxygen => (4S,7R)-4-isopropenyl-7-methyloxepan-2-one + NADP+ + H2O
- ModelSEED rxn39703 (NADPH:oxygen oxidoreductase): NADPH + O2 + H+ + (1R,4S)-Iso-dihydrocarvone = H2O + NADP + (4S,7R)-4-Isopropenyl-7-methyl-2-oxo-oxepanone
